Acylcarnitine difference between Septic-S and Septic-NS increases with decreasing fatty acid chain length
PMC7711192
